Organism: Vibrio campbellii (strain ATCC BAA-1116)

Member: Bifunctional protein GlmU, gene glmU (VIBHAR_00419), UniProt A7N0Z7, EC 2.7.7.23, 2.3.1.157
  alpha-D-glucosamine 1-phosphate + acetyl-CoA = N-acetyl-alpha-D-glucosamine 1-phosphate + CoA + H(+) [RHEA:13725]
  N-acetyl-alpha-D-glucosamine 1-phosphate + UTP + H(+) = UDP-N-acetyl-alpha-D-glucosamine + diphosphate [RHEA:13509]
  Cofactors: Mg(2+)
  Location: Cytoplasm
  Evidence for the pathway: by sequence model
Member: Lipid-A-disaccharide synthase, gene lpxB (VIBHAR_03224), UniProt A7MY02, EC 2.4.1.182
  a lipid X + a UDP-2-N,3-O-bis[(3R)-3-hydroxyacyl]-alpha-D-glucosamine = a lipid A disaccharide + UDP + H(+) [RHEA:67828]
  Evidence for the pathway: by sequence model

Pathway: LPS lipid A biosynthesis (bacterial outer membrane biogenesis) in Vibrio campbellii (strain ATCC BAA-1116).
